Complex: DNA-directed RNA polymerase II complex
Organism: Schizosaccharomyces pombe 972h-
Complex Portal accession: CPX-2661
Also called: RNApII
Assembly: Heterododecamer

Catalyzes the transcription of RNA from a DNA template by acting as a nucleotidyl transferase that polymerizes ribonucleotides at the 3' end of an RNA transcript. Synthesizes precursors of mRNAs, and most snRNA and microRNAs. During a transcription cycle, Pol II, general transcription factors and the mediator complex assemble as the preinitiation complex (PIC) at the promoter. 11-15 base pairs of DNA surrounding the transcription start site are melted and the single-stranded DNA template strand of the promoter is positioned deeply within the central active site cleft of Pol II to form the open complex. After synthesis of about 30 bases of RNA, Pol II releases its contacts with the core promoter and the rest of the transcription machinery (promoter clearance) and enters the stage of transcription elongation in which it moves on the template as the transcript elongates. Pol II appears to oscillate between inactive and active conformations at each step of nucleotide addition.

Properties: Pol II is composed of mobile elements that move relative to each other. The core element with the central large cleft comprises rpb3, rbp10, rpb11, rpb12 and regions of rpb1 and rpb2 forming the active center. The clamp element (portions of rpb1, rpb2 and rpb3) is connected to the core through a set of flexible switches and moves to open and close the cleft. The cleft is surrounded by jaws: an upper jaw formed by portions of rpb1, rpb2 and rpb9, and a lower jaw. The jaws are thought to grab the incoming DNA template. The fork loop 1 (rpb2) interacts with the RNA-DNA hybrid, possibly stabilizing it.

Gene Ontology: single-stranded RNA binding (GO:0003727); DNA-directed 5'-3' RNA polymerase activity (GO:0003899); nucleus (GO:0005634); RNA polymerase II, core complex (GO:0005665); transcription initiation at RNA polymerase II promoter (GO:0006367); transcription elongation by RNA polymerase II promoter (GO:0006368); RNA polymerase II transcription regulatory region sequence-specific DNA binding (GO:0000977)

Components:
1. magnesium(2+) (CHEBI:18420), 2 copies
2. zinc(2+) (CHEBI:29105), 3 copies
3. rpb10 (DNA-directed RNA polymerases I, II, and III subunit RPABC5, UniProt O13877), 1 copy
4. rpb7 (DNA-directed RNA polymerase II subunit rpb7, UniProt O14459), 1 copy
5. rpb9 (DNA-directed RNA polymerase II subunit RPB9, UniProt O74635), 1 copy
6. rpb4 (DNA-directed RNA polymerase II subunit rpb4, UniProt O74825), 1 copy
7. rpb1 (DNA-directed RNA polymerase II subunit rpb1, UniProt P36594), 1 copy
8. rpb6 (DNA-directed RNA polymerases I, II, and III subunit RPABC2, UniProt P36595), 1 copy
9. rpb3 (DNA-directed RNA polymerase II subunit RPB3, UniProt P37382), 1 copy
10. rpc10 (DNA-directed RNA polymerases I, II, and III subunit RPABC4, UniProt P48011), 1 copy
11. rpb11 (DNA-directed RNA polymerase II subunit RPB11, UniProt P87123), 1 copy
12. rpb2 (DNA-directed RNA polymerase II subunit RPB2, UniProt Q02061), 1 copy
13. rpb5 (DNA-directed RNA polymerases I, II, and III subunit RPABC1, UniProt Q09191), 1 copy
14. rpb8 (DNA-directed RNA polymerases I, II, and III subunit RPABC3, UniProt Q92399), 1 copy

EC: 2.7.7.6
Rhea reactions: RHEA:21248
PDB structures: 3h0g
Evidence: physical interaction evidence used in manual assertion (ECO:0000353); wwpdb:3h0g
References: PMID 19458260, PMID 24035501